alizarin biosynthesis

Source: MetaCyc pathway diagram

Identifier: PWY-5802

Processes:
1. 2-carboxy-1,4-naphthoquinol + DMAPP => diphosphate + alizarin
